Control and distribution of ATP and reducing equivalents derived from glycolysis and oxidative phosphorylation (OXPHOS)
The Role for Myc in Coordinating Glycolysis, Oxidative Phosphorylation, Glutaminolysis, and Fatty Acid Metabolism in Normal and Neoplastic Tissues. Eric S. Goetzman, et al. Front Endocrinol (Lausanne). 2018;9:129. PMC5907532, F1

Control and distribution of ATP and reducing equivalents derived from glycolysis and oxidative phosphorylation (OXPHOS). Under normal aerobic conditions, most glycolysis-derived pyruvate produced by quiescent or slowly growing cells is converted to acetyl-CoA (AcCoA) in the mitochondria, with little being converted into lactate. This provides the mitochondrial reducing equivalents, in the form of NADH and FADH2, to power the electron transport chain (ETC), to generate a proton gradient (ΔΨM) and to establish the protomotive force necessary to drive ATP generation via Complex V. Excess cytoplasmic reducing equivalents in the form of NADH may be transferred to the mitochondria via the glycerol-3-phosphate and malate–aspartate shuttles and can potentially support OXPHOS when AcCoA levels are low. During hypoxia, glucose uptake, glycolytically derived ATP synthesis, and the “A” isoform of LDH (LDH-A)-catalyzed conversion of pyruvate to lactate are accelerated due to an inability of the ETC to reduce molecular oxygen to water and generate TCA cycle-derived ATP. Most pyruvate will be converted to lactate, thereby generating more NAD+ and sustaining anaerobic glycolysis. This positive feedback loop ensures a constant and balanced source of ATP as an energy source and the regeneration of NAD+ to serve as an electron acceptor for continued glycolysis. By contrast, dividing cells have “divided loyalties” with regard to the disposition of glycolytic intermediates, with some being used to generate pyruvate and others being used as anabolic building blocks. Just as glycolysis and lactate production engage in a positive feedback loop to provide a balanced amount of NAD+ and NADH in support of one another’s activity, the pentose phosphate pathway (PPP) and the biosynthesis of fatty acids and sterols, generate NADPH and NADP+, respectively, to support each others’ pathways. The pyruvate dehydrogenase complex (PDC), which includes pyruvate dehydrogenase, is the key enzymatic complex that connects glycolysis to the TCA cycle. It catalyzes the conversion of the last product of glycolysis, pyruvate, to the entry-level substrate for the TCA cycle, AcCoA. In doing so, it contributes one-fourth of the NADH that is produced by a single round of the TCA cycle.

Text mining of the figure suggests these Homo sapiens genes: ATP8A2, DECR1, LDHA, PDC, PNKD, BRCA2, FANCD2, PSEN1
